Data on one enzyme class from the literature (BRENDA)
Natural substrates and products in Streptomyces toyocaensis: 3'-phosphoadenylyl sulfate + desulfo-A47934 -> adenosine 3',5'-bisphosphate + A47934 (the enzyme catalyzes the final step in the biosynthesis of the glycopeptide antibiotic A47934; product: i.e. LY 154989) [Lamb 2006]
Substrates and products in Streptomyces toyocaensis: 3'-phosphoadenylyl sulfate + desulfo-A47934 -> adenosine 3',5'-bisphosphate + A47934 (100-fold preference for desulfo-A47934 over teicoplanin; product: i.e. LY 154989) [Lamb 2006]; 3'-phosphoadenylyl sulfate + teicoplanin -> adenosine 3',5'-bisphosphate + sulfo-teicoplanin (the sulfated residue of sulfo-teicoplanin is not unambiguously identified. Based on the precedent with the A47934 fragmentation, it is concluded that His6-StaL preferentially sulfates the glycopeptide antibiotics on the N-terminal 4-hydroxy-L-phenylglycine residue) [Lamb 2006]; 3'-phosphoadenylyl sulfate + teicoplanin aglycone -> adenosine 3',5'-bisphosphate + sulfoteicoplanin aglycone (the sulfated residue of sulfo-teicoplanin is not unambiguously identified. Based on the precedent with the A47934 fragmentation, it is concluded that His6-StaL preferentially sulfates the glycopeptide antibiotics on the N-terminal 4-hydroxy-L-phenylglycine residue) [Lamb 2006]
Function in Streptomyces toyocaensis: malfunction (no detectable amount of A47934 is present in the extract from Streptomyces toyocaensis DstaL::aac(3)IV) [Lamb 2006]; physiological function (the enzyme is involved in the biosynthesis of the glycopeptide antibiotic A47934) [Lamb 2006]
Variants in Streptomyces toyocaensis: E205A (activity of the mutant enzyme is 4% compared to activity of wild-type enzyme) [Shi 2007]; E206A (activity of the mutant enzyme is 70% compared to activity of wild-type enzyme) [Shi 2007]; F77E (activity of the mutant enzyme is 8% compared to activity of wild-type enzyme) [Shi 2007]; H43A (activity of the mutant enzyme is 18% compared to activity of wild-type enzyme) [Shi 2007]; H67A (mutant does not express well and is not tested) [Shi 2007]; L48E (mutant does not express well and is not tested) [Shi 2007]; L48K (mutant does not express well and is not tested) [Shi 2007]; R101A (activity of the mutant enzyme is 92% compared to activity of wild-type enzyme) [Shi 2007]; R202A (activity of the mutant enzyme is 85% compared to activity of wild-type enzyme) [Shi 2007]; S98A (activity of the mutant enzyme is 40% compared to activity of wild-type enzyme) [Shi 2007]; W132F (activity of the mutant enzyme is 5% compared to activity of wild-type enzyme) [Shi 2007]; W34F (activity of the mutant enzyme is 4% compared to activity of wild-type enzyme) [Shi 2007]
Subunits in Streptomyces toyocaensis: dimer [Lamb 2006]
Molecular weight in Streptomyces toyocaensis: 75000 Da [Lamb 2006]
Crystal structure in Streptomyces toyocaensis: hanging drop vapor diffusion method at 21°C, crystal structure of StaL and its complex with the cofactor product adenosine 3',5'-bisphosphate [Shi 2007]; crystal structure of the ternary complex of bacterial sulfotransferase StaL with the cofactor product 3'-phosphoadenosine 5'-phosphate and desulfo-A47934 aglycone substrate. Desulfo-A47934 binds with the hydroxyl group on the 4-hydroxyphenylglycine in residue 1 directed toward the 3'-phosphoadenosine 5'-phosphate and hydrogen-bonded to the catalytic His67. Homodimeric StaL can accommodate glycopeptide antiiotic substrate in only one of the two active sites because of potential steric clashes. The aglycone substrate demonstrates a flattened conformation [Shi 2012]
Cloning in Streptomyces toyocaensis: staL gene from Streptomyces toyocaensis is cloned into a modified pET28a vector and expressed in Escherichia coli BL21 (DE3) [Shi 2007]
Purification in Streptomyces toyocaensis: His6-StaL [Lamb 2006]

Enzyme: EC 2.8.2.36: desulfo-A47934 sulfotransferase.
Protein in Streptomyces toyocaensis: studied in [Lamb 2006]; staL (Q8KLM3) [Shi 2007, Shi 2012]
Names used in Streptomyces toyocaensis: StaL [Lamb 2006, Shi 2012]
Protein in Streptomyces toyocaensis NRRL15009: staL (Q8KLM3) [Shi 2007]

References:
[Lamb 2006] Lamb, S.S.; Patel, T.; Koteva, K.P.; Wright, G.D. Biosynthesis of sulfated glycopeptide antibiotics by using the sulfotransferase StaL (2006), Chem. Biol., 13, 171-181.
[Shi 2007] Shi, R.; Lamb, S.S.; Bhat, S.; Sulea, T.; Wright, G.D.; Matte, A.; Cygler, M. Crystal structure of StaL, a glycopeptide antibiotic sulfotransferase from Streptomyces toyocaensis (2007), J. Biol. Chem., 282, 13073-13086.
[Shi 2012] Shi, R.; Munger, C.; Kalan, L.; Sulea, T.; Wright, G.D.; Cygler, M. Sulfonation of glycopeptide antibiotics by sulfotransferase StaL depends on conformational flexibility of aglycone scaffold (2012), Proc. Natl. Acad. Sci. USA, 109, 11824-11829.